DUMP biosynthesis in Clostridium beijerinckii (strain ATCC 51743 / NCIMB 8052) (Clostridium acetobutylicum)

Class: Pyrimidine metabolism

Sub-pathway: dUMP from dCTP
Step 1 of 1: dCTP deaminase, dUMP-forming, gene dcd (Cbei_4595), UniProt A6M273, EC 3.5.4.30
  dCTP + 2 H2O = dUMP + NH4(+) + diphosphate [RHEA:19205]
  Function: Bifunctional enzyme that catalyzes both the deamination of dCTP to dUTP and the hydrolysis of dUTP to dUMP without releasing the toxic dUTP intermediate.
  Evidence for the pathway: by sequence model
